1,4,7-trihydroxy-6,8-dimethoxy-2methylanthraquinone (cpd25752) in ModelSEED biochemistry

formula C17H14O7, charge 0, mass 330.0; SMILES COc1cc2c(O)c3c(c(O)c2c(OC)c1O)C(=O)C(C)=CC3=O; InChIKey UZIXEFHDRHSFJM-UHFFFAOYSA-N

Synonyms: 1,4,7-trihydroxy-6,8-dimethoxy-2-methylanthraquinone; robustaquinone A

MetaCyc CPD-9615

Formed in:
- 1,7-dihydroxy-6,8-dimethoxy-2-methylanthraquinone => 1,4,7-trihydroxy-6,8-dimethoxy-2methylanthraquinone (rxn28435)
- 1,4-dihydroxy-6,7,8-trimethoxy-2-methylanthraquinone => 1,4,7-trihydroxy-6,8-dimethoxy-2methylanthraquinone (rxn28436)
Consumed in:
- 1,4,7-trihydroxy-6,8-dimethoxy-2methylanthraquinone => 2,5,8-trihydroxy-1,3-dimethoxyanthraquinone (rxn28444)